# Vidarabine (USAN)
KEGG drug D00406
Also called: Vidarabine monohydrate; Vira-A (TN)

Properties:
* Formula: C10H13N5O4. H2O
* Exact mass: 285.1073
* Mol weight: 285.26

Efficacy:
* Antiviral, DNA polymerase inhibitor

Targets:
* Herpesvirus DNA polymerase

Pathways of the targets:
* Viral replication (ko03240)

Class:
* Antiviral
* DG01440  Arabinofuranosyl type antiviral
* DG02840  Anti-herpesvirus agent

Classification:
* Anatomical Therapeutic Chemical (ATC) classification > J ANTIINFECTIVES FOR SYSTEMIC USE > J05 ANTIVIRALS FOR SYSTEMIC USE > J05A DIRECT ACTING ANTIVIRALS > J05AB Nucleosides and nucleotides excl. reverse transcriptase inhibitors > J05AB03 Vidarabine
* Anatomical Therapeutic Chemical (ATC) classification > S SENSORY ORGANS > S01 OPHTHALMOLOGICALS > S01A ANTIINFECTIVES > S01AD Antivirals > S01AD06 Vidarabine
* Drug groups > Antiviral > DG01440  Arabinofuranosyl type antiviral > DG00645  Vidarabine
* Drug groups > Antiviral > DG02840  Anti-herpesvirus agent > DG00645  Vidarabine
* Antimicrobials > Antivirals > Genome replication inhibitor > Herpesvirus DNA polymerase inhibitor

Comment:
* Arabinofuranosyl derivative
* Same as: C07195
* ATC code: J05AB03 S01AD06
* Chemical structure group: DG00645
* Product (DG00645): D06298<JP>

Cross-references:
* CAS: 24356-66-9
* PubChem: 7847472
* LigandBox: D00406
* NIKKAJI: J1.592.461F
